XB-ART-36969: A role of D domain-related proteins in differentiation and migration of embryonic cells in Xenopus laevis.
Organism: Xenopus laevis
Type: Gene Ontology causal activity model
Gene products: rdd3.L

Activities:
1. activity of rdd3.L [PMID 18693808]
   is causally upstream of or within hematopoietic stem cell migration [PMID 18693808]

2. activity of rdd3.L [PMID 18693808]
   is causally upstream of or within dorsal aorta morphogenesis [PMID 18693808]

3. activity of rdd3.L [PMID 18693808]
   is causally upstream of or within post-anal tail morphogenesis [PMID 18693808]

4. activity of rdd3.L [PMID 18693808]
   is causally upstream of or within circulatory system development [PMID 18693808]

5. activity of rdd3.L [PMID 18693808]
   is causally upstream of or within fin morphogenesis [PMID 18693808]

6. activity of rdd3.L [PMID 18693808]
   is causally upstream of or within ventral aorta morphogenesis [PMID 18693808]